microRNA: hsa-miR-6797-3p
Species: Homo sapiens
Database: miRTarBase
Content: experimentally tested microRNA to target interactions; genes are those of the organism named

Weak evidence from HITS-CLIP, PMID 19536157 (1):
- MED7 (mediator complex subunit 7)

Weak evidence from HITS-CLIP, PMID 23313552 (5):
- CDC73 (cell division cycle 73)
- UBQLN1 (ubiquilin 1)
- WNK1 (WNK lysine deficient protein kinase 1)
- ZNF443 (zinc finger protein 443)
- ZNF799 (zinc finger protein 799)

Weak evidence from HITS-CLIP, PMID 23824327 (10):
MARCHF5, BACH2, RFT1, BROX, ACACB, GK5, MCMDC2, ZNF445, MACC1, FNIP2

Weak evidence from HITS-CLIP, PMID 24906430 (1):
RALGAPB

Weak evidence from PAR-CLIP, PMID 20371350 (3):
ALKBH5, LIN28B, NHS

Weak evidence from PAR-CLIP, PMID 21572407 (7):
- EIF1AX (eukaryotic translation initiation factor 1A X-linked)
- GATA6 (GATA binding protein 6)
- KLHL15 (kelch like family member 15)
- PURA (purine rich element binding protein A)
- SRP54 (signal recognition particle 54)
- STARD3NL (STARD3 N-terminal like)
- TNPO1 (transportin 1)

Weak evidence from PAR-CLIP, PMID 22012620 (1):
ART4

Weak evidence from PAR-CLIP, PMID 22100165 (2):
- ITM2A (integral membrane protein 2A)
- PDE3A (phosphodiesterase 3A)

Weak evidence from PAR-CLIP, PMID 22291592 (1):
WNK3

Weak evidence from PAR-CLIP, PMID 23446348 (5):
- GTF2F1 (general transcription factor IIF subunit 1)
- CYCS (cytochrome c, somatic)
- UNG (uracil DNA glycosylase)
- KCNK12 (potassium two pore domain channel subfamily K member 12)
- ZNF268 (zinc finger protein 268)

Weak evidence from PAR-CLIP, PMID 23592263 (8):
CNOT6L, TAX1BP1, SSBP2, EIF1, CASP3, RABEP1, ZNF317, FBXL5

Weak evidence from PAR-CLIP, PMID 24398324 (4):
- HNRNPF (heterogeneous nuclear ribonucleoprotein F)
- S100A11 (S100 calcium binding protein A11)
- SUMO1 (small ubiquitin like modifier 1)
- TNRC6A (trinucleotide repeat containing adaptor 6A)

Weak evidence from PAR-CLIP, PMID 26701625 (5):
- FURIN (furin, paired basic amino acid cleaving enzyme)
- PGAP4 (post-GPI attachment to proteins GalNAc transferase 4)
- PRR12 (proline rich 12)
- FNDC9 (fibronectin type III domain containing 9)
- PTBP1 (polypyrimidine tract binding protein 1)

Weak evidence from PAR-CLIP, PMID 27292025 (5):
GEN1, NCAPG2, NEURL4, RNF40, SLC10A3
